Relations of Homo sapiens ATP6AP1 in Comparative Toxicogenomics Database, through Pathway Commons
This database curates links between chemicals and genes. Its gene-to-gene pairs are inferred by rule, often only because both genes are linked to the same chemical, so the cited papers may not show a direct effect.

ATP6AP1 has its expression controlled by INS [PMID 28628672].
ATP6AP1 is affected by 3-isobutyl-1-methyl-7H-xanthine [PMID 28628672]; Selenium [PMID 19244175]; Vanadium [PMID 19000753]; Yessotoxin [PMID 30679557]; aflatoxin B1 [PMID 30157460]; all-trans-retinoic acid [PMID 23724009, 33167477]; aristolochic acid A [PMID 33212167]; benzo[a]pyrene [PMID 27901495, 30157460]; bisphenol A [PMID 31601247]; bisphenol F [PMID 28628672]; cobalt dichloride [PMID 19376846]; dexamethasone [PMID 28628672]; doxorubicin [PMID 29803840]; hydralazine [PMID 17183730]; indometacin [PMID 28628672]; niclosamide [PMID 22576131]; potassium chromate [PMID 22714537]; rotenone [PMID 28374803, 33512557]; sunitinib [PMID 31533062]; temozolomide [PMID 31758290]; testosterone [PMID 33359661]; valproic acid [PMID 17183730, 29154799].